Organism: Mus musculus

Receptors in cell-cell communication lists:
Ckap4 (Cytoskeleton-associated protein 4): listed by ConnectomeDB2025; inferred from the human pair; PMID 28893174

Ligand: Fzd8
Protein name: Frizzled-8